MNXR165160: reaction in the MetaNetX namespace

Reaction: NH4(+) + AI-77-B = amicoumacin A + H2O
Mass and charge balanced.
Compounds:
- NH4(+) (MNXM729302; chebi:28938), H4N, charge 1, SMILES [H][N+]([H])([H])[H]
- AI-77-B (MNXM819563; chebi:210281), C20H28N2O8, charge 0, SMILES CC(C)C[C@H](NC(=O)[C@@H](O)[C@@H](O)[C@@H](N)CC(=O)O)[C@@H]1CC2=CC=CC(O)=C2C(=O)O1
- amicoumacin A (MNXM747788; chebi:144858), C20H30N3O7, charge 1, SMILES CC(C)C[C@H](NC(=O)[C@@H](O)[C@@H](O)[C@@H]([NH3+])CC(N)=O)[C@@H]1CC2=C(C(=O)O1)C(O)=CC=C2
- H2O (WATER; mnx:WATER), H2O, charge 0, SMILES [H]O[H]

The same reaction in each source database:
- MetaCyc RXN-20944: amicoumacin A + H2O => amicoumacin B + ammonium
